Entpd7 (MGI:MGI:2135885)
GO-CAM causal activity model. Organism: Mus musculus.

Annotated activities:
- Entpd7 acts causally upstream of or within ribonucleoside triphosphate catabolic process [sequence orthology: PMID 11278936]
- Entpd7 acts causally upstream of or within ribonucleoside diphosphate catabolic process [sequence orthology: PMID 11278936]
- Entpd7 has nucleoside diphosphate phosphatase activity [sequence orthology: PMID 11278936]
- Entpd7 has ribonucleoside triphosphate phosphatase activity [sequence orthology: PMID 11278936]
Other statements:
- Entpd7 (located in nucleus) [sequence orthology: PMID 11278936]